Type: synthetic organic

Targets:
CDC like kinase 2 [CLK2] (inhibitor, inhibition; pIC50 6.6; human; PMID 30998356)
dual specificity tyrosine phosphorylation regulated kinase 3 [DYRK3] (inhibitor, inhibition; pIC50 7.0; human; PMID 30998356)
leucine rich repeat kinase 2 [LRRK2] (inhibitor, inhibition; pIC50 9.0; human; PMID 30998356)
leukocyte receptor tyrosine kinase [LTK] (inhibitor, inhibition; pKi 6.2; human; PMID 30998356)
mitogen-activated protein kinase 10 [MAPK10] (inhibitor, inhibition; pIC50 7.0; human; PMID 30998356)
mitogen-activated protein kinase 8 [MAPK8] (inhibitor, inhibition; pIC50 7.5; human; PMID 30998356)
mitogen-activated protein kinase 9 [MAPK9] (inhibitor, inhibition; pIC50 7.2; human; PMID 30998356)
testis specific serine kinase 1B [TSSK1B] (inhibitor, inhibition; pIC50 6.7; human; PMID 30998356)
TTK protein kinase [TTK] (inhibitor, inhibition; pIC50 9.1; human; PMID 30998356)

Ligand: compound 20 [PMID: 30998356]